coniferin metabolism

Organism: Arabidopsis thaliana
Source: AraCyc PMN 17

Identifier: PWY-116
Pathway class: Lignin Biosynthesis; Phenylpropanoid Derivative Degradation
References: PMID 11042211, 10973093, 5593877, 4731963, 11430981, 15907484, 11960740, 14503002, 10430877, 14709025, 15986215, 7765617, 7724669, 10412914, 27355, 10853, 6210530, 15144378

Summary:
Supporting evidence for this pathway in Arabidopsis thaliana col: Enzyme(s) that catalyzes one or more of the key reactions in this pathway were predicted in Arabidopsis thaliana col. Summary from MetaCyc: General Background Glucosyltransferases as one subclass of glycosyltransferases are involved in the glucosylation of a broad variety of secondary plant metabolites, amongst them monolignols involved in the metabolic sequence of lignin biosynthesis. Modifying enzymes such as the multigene family of glucosyltransferases contribute to the plasticity of metabolism where corresponding products are either involved in a particular biosynthetic route or may act as gateways into different metabolic pathways [PMID 11042211] [PMID 10973093]. The presence and significance to lignification of glucosylated cinnamyl alcohols in the cambium of woody plants were emphasized several decades ago by Freudenberg [PMID 5593877]. Although glucosyltransferases in general may cover a broad substrate spectrum it has been demonstrated that certain glucosyltransferases exhibit a rather strict specificity towards their substrates [PMID 4731963] [PMID 11430981] [PMID 15907484]. Extensive research has revised the view about how the metabolic sequence for lignin formation proceeds in plants. It appears that the interconversion of lignin precursors may occur at varied points along the lignification pathway, along a preferred metabolic route, but most probably not at the phenylpropanoid acid stage [PMID 11960740] [PMID 14503002]. Furthermore, the ratio of guaiacyl to syringyl units can be modified at the level of CoA esters, cinnamyl aldehydes [PMID 10430877], cinnamyl alcohols [PMID 14709025] and monolignol glucosides. However, it is still a matter of debate whether and to what extent monomeric alcohol and aldehyde glucosides are involved in the in vivo lignin biosynthesis [PMID 11430981] [PMID 15986215] and more research is needed to address this issue. The CAGT activity obtained from seasonal harvests of cambium and developing xylem appeared synchronously with resumption of cambial cell-division activity and is, as its product coniferin, completely undetectable in dormant tissues. This link between cambial and enzymatic activity still remains to be demonstrated for the enzymatic counterpart of this pathway, the coniferin specific β-glucosidase [PMID 7765617] [PMID 7724669] [PMID 10412914] which liberates the aglycones and makes them available for the final assembly of lignin. The turnover of coniferin in pine seedlings has been measured with a half life in the order of 60 to 120 hr, but a quantitative correlation between coniferin turnover and lignification could not be established [PMID 27355]. Coniferin accumulation appears to be under hormonal control. The metabolization of exogenous coniferin in dependence on hormone supplements has been demonstrated in cell cultures of Pinus strobus cambium. A combination of auxin-cytokinin in the media quickly abolished exogenous applied coniferin whereas the control experiment (auxin and cytokinin alone) had no such effect. It was discussed that a defined ratio of auxin to cytokinin promotes coniferin hydrolysis as demonstrated in various plant tissues and that the varying ratio of this plant hormones throughout the cambial region may be the regulative principle for the observed spatial and temporal phenomenon of accumulation or disappearance of coniferin. Proof for the significance of exogenous and endogenous signals on the biosynthesis of phenylpropanoids and their derivatives is also the recently published accumulation of coniferin and syringin upon light induction in roots of Arabidopsis thaliana [PMID 15144378]. The reported coniferin accumulation is the result of a high-irradiance response (HIR) demonstrating the involvement of primary photoreceptors such as phytochrome and cryptochrome. About This Pathway The most prominent monolignol glucoside accumulating in a variety of plants is the 4-O-β-D-glucopyranoside of trans-coniferyl alcohol, i.e. coniferin. The enzyme catalyzing the formation of coniferin has been purified from different plant sources [PMID 10853] and appears to be most active in developing xylem of gymnosperms [PMID 6210530] [PMID 11430981]. The UDPG:coniferyl alcohol glucosyltransferase (CAGT) also glucosylates sinapyl alcohol with high efficiency in pine cambium and cell cultures of Forsythia and Rosa spec. [PMID 10853]. In addition, coniferyl and sinapyl aldehydes have been converted with comparable catalytic efficiency [PMID 6210530] [PMID 11430981] [PMID 10853] (monolignol glucosides biosynthesis). The coniferin specific β-glucosidase (and isomers thereof) was isolated from the differentiating xylem of pines and characterized with regard to biochemical and molecular features [PMID 7765617] [PMID 7724669] [PMID 10412914]. The β-glucosidase specifically acts on coniferin and syringin and has been shown to be exclusively localized to the differentiating xylem [PMID 7724669] supporting a potential role of the enzyme in the lignification process. The in vitro finding that coniferylaldehyde glucoside can be enzymatically derive from coniferin and that the aldehyde glucoside can be deglucosylated to yield coniferylaldehyde suggest an alternative pathway for coniferin to enter the monolignol biosynthetic route [PMID 15986215].

Reaction steps:
1. UDP-α-D-glucose + coniferyl alcohol => H+ + coniferin + UDP (EC 2.4.1.111; 2.4.1.111-RXN)
   enzyme: UDP-glycosyltransferase//coniferyl-alcohol glucosyltransferase, encoded by AT5G26310
   enzyme: coniferyl-alcohol glucosyltransferase, encoded by AT5G66690
   follows step 2
2. H2O + coniferin => coniferyl alcohol + D-glucopyranose (EC 3.2.1.126; CONIFERIN-BETA-GLUCOSIDASE-RXN)
   enzyme: beta-glucosidase, encoded by AT1G61810
   enzyme: coniferin beta-glucosidase, encoded by AT4G21760

Genes (4): UGT72E3, UGT72E2, BGLU45, BGLU47
